Selenocysteinyl-tRNA(Sec) biosynthesis in Mycoplasmopsis pulmonis (strain UAB CTIP) (Mycoplasma pulmonis)

Class: Aminoacyl-tRNA biosynthesis

Sub-pathway: L-seryl-tRNA(Sec) from L-serine and tRNA(Sec)
Step 1 of 1: Serine--tRNA ligase, gene serS (MYPU_0340), UniProt Q98RH5, EC 6.1.1.11
  tRNA(Ser) + L-serine + ATP = L-seryl-tRNA(Ser) + AMP + diphosphate + H(+) [RHEA:12292]
  tRNA(Sec) + L-serine + ATP = L-seryl-tRNA(Sec) + AMP + diphosphate + H(+) [RHEA:42580]
  Location: Cytoplasm
  Evidence for the pathway: by sequence model
